Possible Homo sapiens genes, matched automatically to the figure's text: POR, MTR, AIR

Caption: Conceptual schematic of M. maripaludis and D. vulgaris syntrophic interaction, highlighting the central energy-generating and -consuming the pathways of the methanogen. Relative changes () in transcript abundance during syntrophic growth are indicated by red (increase) and green (decrease) coloration. Blue coloration indicates no statistically significant change as specified in the Materials and methods section. Hydrogen-limited monocultures served as the control growth condition. Oxidation of formate to CO2 and H2 coupled with coenzyme F420-reduction (not depicted) is catalyzed by two alternative formate dehydrogenases, Fdh1 and Fdh2. One of two membrane-bound energy-conserving hydrogenases (Eha and Ehb) couple the chemiosmotic energy of ion gradients to H2 oxidation and ferredoxin reduction. Of these, Ehb generates the low potential electron carrier used for anabolism, whereas Eha is hypothesized to function primarily in the energy-generating methanogenesis pathway, generating low potential-reducing equivalents for the reduction of CO2 to formylmethanofuran (). Two different formylmethanofuran dehydrogenases catalyze this first step in methanogenesis, tungsten (Fwd) and molybdenum (Fmd) forms. Transfer of the formyl group from methanofuran to methanopterin by Ftr and subsequent elimination of H2O by Mch yields methenyl-H4-methanopterin. Two different enzymes can then reduce methenyl-H4-MPT to methylene-H4MPT, one (Mtd) using H2 as reductant and the other (Hmd) using reduced coenzyme F420. M. maripaludis has an Hmd paralog of unknown function (Mmp1716, HmdII) that may also function in this step (). Reduction of methylene-H4MPT by another F420-dependent reductase (Mer) yields methyl-H4MPT. The reduced coenzyme F420 required for the formation of methyl-H4MPT by these two steps is generated by one of two alternative F420-reducting hydrogenase (Fru and Frc). The final steps to methane production are catalyzed by a methyl transferase (Mtr) and a reductase (Mcr) coupled to two forms of a F420-nonreducing hydrogenase (Vhu and Vhc). The mixed disulfide (CoM-CoB) produced by reduction of methyl coenzyme M is then reduced by one of two forms of the heterodisulfide reductase determined by the composition of the HdrA subunit (HdrAU or HdrAV). Fdh/ Hdr/Vhu/ Fwd are reported to have protein–protein interactions (). (Note: The interaction with Fwd could not be depicted here without compromising the clarity of the figure. Vhc is not part of this interaction). Other reactions include the transport of alanine (AlsT), and subsequent coversion to pyruvate via an alanine racemase (Alr) and dehydrogenase (Ald). Additional M. maripaludis proteins shown: pyruvate oxidoreductase, acetyl-CoA decarbonylase/synthase. The D. vulgaris metabolic pathway is based upon results as described in and is updated to include an unspecified sodium/alanine transporter (Na+/ala sym). Other D. vulgaris proteins shown: lactate permease (lac per), lactate deydrogenase (ldh), membrane-bound Coo hydrogenase (Coo), high-molecular weight cytochrome (Hmc), periplasmic hydrogenases (Hyd and Hyn), cytochrome c3 (Cyt c3) and oxidized and reduced ferredoxin (Fd).
Paper: Functional responses of methanogenic archaea to syntrophic growth. Christopher B Walker, et al. ISME J. 2012 Nov;6(11):2045-2055. PMC3475374, F1
Pathway figure: Conceptual schematic of M
